6-Oxocineole (cpd00632) in ModelSEED biochemistry

formula C10H16O2, charge 0, mass 168.0; SMILES CC1(C)O[C@]2(C)CC[C@H]1CC2=O; InChIKey CCBAAZXPXFYPBE-BYDSUWOYSA-N

Synonyms: (-)-1,3,3-Trimethyl-2-oxabicyclo(2.2.1)octan-6-one; (1R,4S)-1,3,3-Trimethyl-2-oxabicyclo[2.2.2]octan-6-one; (1R,4S)-1,3,3-trimethyl-2-oxabicyclo[2.2.2]octan-6-one; (1S,4R)-1,3,3-trimethyl-2-oxabicyclo[2.2.2]octan-6-one; (R)-1,3,3-Trimethyl-2-oxabicyclo(2.2.2)octan-6-one; 2-Oxo-1,8-cineole; 6-oxo-1,8-cineole

KEGG C00848; MetaCyc CPD-790; ChEBI 16123

Formed in:
- NAD + 6-endo-Hydroxycineole <=> NADH + H+ + 6-Oxocineole (rxn02147, EC 1.1.1.241)
- NAD + 2-exo-hydroxy-1,8-cineole <=> NADH + H+ + 6-Oxocineole (rxn48707)
Consumed in:
- NADPH + O2 + H+ + 6-Oxocineole => H2O + NADP + 1,6,6-Trimethyl-2,7-dioxabicyclo[3.2.2]nonan-3-one (rxn02148, EC 1.14.13.51)